Endosulfan
Drosophila melanogaster, Comparative Toxicogenomics Database, MeSH D004726

Endosulfan results in increased expression of mRNA:
- ab, Act79B, Adar, alphaTub85E, Appl, AttC, Bace, BaraA2, br, cas, Cht7, Cp7Fb, Cpr11A, Cpr47Ec, Cpr47Eg, Cpr49Af, Cpr60D, Cpr65Ax1, Cpr67Fa1, Cpr67Fa2, Cpr78Cc, Cyp18a1, Cyp4ac1, Cyp4c3, Cyp4e3, Cyp4g1, dpr6, Dso2, eyg, Gad1, Gld, GNBP2, GstD1, GstD9, GstE7, hgo, hig, His3:CG33842, His3:CG33848, Hn, Hsp22, Hsp23, Ilp7, BomS3, Lcp1, Lcp2, Lcp3, Lcp4, Lcp65Ab2, Lcp65Ae, Lcp65Af, Lcp65Ag1, Lcp65Ag2, Lcp65Ag3, Lcp9, Lectin-galC1, lncRNA:noe, Mdr65, Mob2, mth, mthl6, nAChRbeta1, Ndg, Nep4, ng1, ng2, ng3, Nplp1, nSyb, Obp56a, Obp56d, Obp83g, obst-A, obst-E, pad, Pcp, Pdf, PH4alphaMP, PH4alphaNE1, PH4alphaSG1, pip, SKIP, SoxN, spn-E, Src64B, Thor, TotA, TotC, TwdlN, TwdlO, Ugt37C1 (PMID 21036383)

Endosulfan results in decreased expression of mRNA:
- bowl, cnc, Crg-1, Ctr1B, Dab, Dif, Dll, dy, Fer2, Frq2, Ggamma30A, Gr39a, Gr93c, HisCl1, Ir7b, lectin-46Cb, Lsp1alpha, Lsp2, Nedd4, ninaB, norpA, Npc2c, Obp99b, Or94a, Psn, pyd, Rdl, Sh, SP1173, Tim17b2 (PMID 21036383)

Interactions in context:
- MTH affects the susceptibility to Endosulfan (PMID 21036383)
- Endosulfan inhibits the reaction [1-(4-ethynylphenyl)-4-propyl-2,6,7-trioxabicyclo(2.2.2)octane binds to RDL protein] (PMID 7885191)

Effects on cell and tissue processes:
- Endosulfan affects sperm competition, in Spermatozoa (PMID 25503806)
